Regulated entity: adenosine
Type: small molecule
Organism: Homo sapiens
Identifier: CHEBI:16335

Curated causal relations that act on it:
- ACP3 (Prostatic acid phosphatase) up-regulates the quantity of adenosine (small molecule) by chemical modification.
  Evidence (PMID 18940592; in vitro): Specifically, PAP dephosphorylates extracellular adenosine monophosphate (AMP) to adenosine and activates A1-adenosine receptors in dorsal spinal cord.
- NT5E (5'-nucleotidase) up-regulates the quantity of adenosine (small molecule) by chemical modification.
  Evidence (PMID 31461341; in vitro): Ecto-5'-nucleotidase [cluster of differentiation 73 (CD73)] is a ubiquitously expressed glycosylphosphatidylinositol-anchored glycoprotein that converts extracellular adenosine 5'-monophosphate to adenosine.
- AMP (small molecule) up-regulates the quantity of adenosine (small molecule) as its precursor.
  Evidence (PMID 18940592; in vitro): Specifically, PAP dephosphorylates extracellular adenosine monophosphate (AMP) to adenosine and activates A1-adenosine receptors in dorsal spinal cord.
  Evidence (PMID 31461341; in vitro): Ecto-5'-nucleotidase [cluster of differentiation 73 (CD73)] is a ubiquitously expressed glycosylphosphatidylinositol-anchored glycoprotein that converts extracellular adenosine 5'-monophosphate to adenosine.
- inosine (small molecule) up-regulates the quantity of adenosine (small molecule) as its precursor.
  Evidence (PMID 15926889; in vitro): Adenosine deaminase (ADA; EC 3.5.4.4) catalyses the deamination of adenosine and 2′-deoxyadenosine to inosine and deoxyinosine. Two different isoenzymes of ADA designated as ADA1 and ADA2 were found in mammals and lower vertebrates
- ADA (Adenosine deaminase) down-regulates the quantity of adenosine (small molecule) by chemical modification.
  Evidence (PMID 15926889; in vitro): Adenosine deaminase (ADA; EC 3.5.4.4) catalyses the deamination of adenosine and 2′-deoxyadenosine to inosine and deoxyinosine. Two different isoenzymes of ADA designated as ADA1 and ADA2 were found in mammals and lower vertebrates
- ADK (Adenosine kinase) down-regulates the quantity of adenosine (small molecule) by chemical modification.
  Evidence (PMID 33961946; Homo sapiens): Adenosine kinase (ADK) is the key regulator of adenosine and catalyzes the metabolism of adenosine to 5′-adenosine monophosphate. The enzyme exists in two isoforms: a long isoform (ADK-long, ADK-L) and a short isoform (ADK-short, ADK-S).